Transport, fatty acids in Plasmodium knowlesi strain H
Subsystem of iAM_Pk459, a genome-scale metabolic model of Plasmodium knowlesi strain H. It holds 1 reaction.
The model file names no subsystems; reactions are grouped by the subsystem or pathway that their identifiers have in BiGG, VMH, KEGG or MetaCyc, so a group may be only a fragment of its pathway.

1. Fatty acid transport,C14:0 (Plastid to cytosol) (FAC140t_c)
   Tetradecanoate (n-C14:0) [chloroplast] <-> Tetradecanoate (n-C14:0) [cytosol]